Pathway: AMP biosynthesis via de novo pathway
Organism: Escherichia coli O1:K1 / APEC

Class: Purine metabolism

Sub-pathway: AMP from IMP
Step 1 of 2: Adenylosuccinate synthetase, gene purA (Ecok1_42280), UniProt A1AJ82, EC 6.3.4.4
  IMP + L-aspartate + GTP = N(6)-(1,2-dicarboxyethyl)-AMP + GDP + phosphate + 2 H(+) [RHEA:15753]
  Cofactors: Mg(2+)
  Location: Cytoplasm
  Function: Plays an important role in the de novo pathway of purine nucleotide biosynthesis. Catalyzes the first committed step in the biosynthesis of AMP from IMP.
  Evidence for the pathway: by sequence model
